# Ptk2

Organism: Rattus norvegicus
Source: iPTMnet
Note: the organism is that of the substrates

Substrates (phosphorylation sites) (1):
- Ptk2 (protein tyrosine kinase 2): Y397 (UniProt); PMID 14500712
